GcvA regulon
Shewanella woodyi ATCC 51908, RegPrecise 3

Biological process: Glycine metabolism
Effector: Glycine
Regulator family: LysR
Regulator locus tag: Swoo_3471
Regulog: GcvA - Shewanellaceae
Regulator type: Transcription factor
Regulation mode: activator (repressor)
Size: 10 genes in 6 operons
Method: comparative genomics reconstruction; positions are relative to the first gene's start codon

Regulated operons:
Operon SO3342
  Sites: ATTAGCTAAACTAAA at -173 (score 4.6); ATTAGAAAAACTAAT at -98 (score 5.6)
  SO3342 (Swoo_1346): putative membrane protein
Operon SO2753
  Site: ATTAGTTTATCTAAT at -280 (score 5.6)
  SO2753 (Swoo_2736): Prolyl endopeptidase (EC 3.4.21.26)
Operon sdaA
  Sites: CTTAGCTTATCTAAT at -206 (score 4.7); ATTAAAAAAACTCAT at -179 (score 4.8)
  sdaA (Swoo_1806): L-serine dehydratase 1 (EC 4.3.1.17)
Operon gcvT-gcvH-gcvP
  Site: ATGAGAAAAAGTAAT at -229 (score 4.8)
  gcvT (Swoo_3969): Aminomethyltransferase (glycine cleavage system T protein) (EC 2.1.2.10)
  gcvH (Swoo_3968): Glycine cleavage system H protein
  gcvP (Swoo_3967): Glycine dehydrogenase [decarboxylating] (glycine cleavage system P protein) (EC 1.4.4.2)
Operon gcvA-SO1534
  Site: ATTAGAAAAACTAAT at -38 (score 5.6)
  gcvA (Swoo_3471): Glycine cleavage system transcriptional activator GcvA
  SO1534 (Swoo_3470): Predicted hydrolase of the alpha/beta-hydrolase fold
Operon kbl-tdh
  Site: ATTAGTTTTTTTTAT at -148 (score 4.6)
  kbl (Swoo_0065): 2-amino-3-ketobutyrate coenzyme A ligase (EC 2.3.1.29)
  tdh (Swoo_0064): L-threonine 3-dehydrogenase (EC 1.1.1.103)
